# BCY1

Organism: Saccharomyces cerevisiae
Source: iPTMnet
Note: the organism is that of the substrates

Substrates (phosphorylation sites) (1):
- BCY1 (cAMP-dependent protein kinase regulatory subunit BCY1): S145 (UniProt); PMID 18407956
